EC 3.4.22.52: calpain-1 (BRENDA) (part 1 of 6)
Reaction: broad endopeptidase specificity
Class: Hydrolases > Acting on peptide bonds (peptidases) > Cysteine endopeptidases
Synonyms: calcium-activated neutral protease I, calpain 1, calpain 1-gamma, calpain 1A, calpain I, calpain small subunit, calpain-1, calpain-1 (micro-form), calpain-I, calpain1, CANP1, CAPN1, CAPN1 g.p. (Homo sapiens), CAPN2, CAPNS1, cysteine protease, EC 3.4.22.17, m-CANP, micro-calpain, mito-mu-calpain, mu-calpain, muCANP, muI-II

Shastri, R.; Anandaraj, M.P.J.S. A low-calcium-requiring calcium-activated neutral proteinase from human placenta (1986), Biochim. Biophys. Acta, 873, 260-266.
Organisms: Homo sapiens
Metals and ions: Ca2+ (half-maximal activity at 0.04 mM, maximal activity at 0.1 mM); Mn2+ (synergistic acivation in combination with Ca2+); Sr2+ (synergistic acivation in combination with Ca2+)
Activators (+): 2-mercaptoethanol (required for maximal activity)
Inhibitors (-): EDTA (0.25 mM, complete); iodoacetic acid (0.25 mM, complete)
Source tissue: placenta
Subunits: dimer (1 * 74000 + 1 * 32000, SDS-PAGE); EC 3.4.22.52 is not derived by the autolysis of EC 3.4.22.53, but it is an independent species
Molecular weight: 32000 Da (1 * 74000 + 1 * 32000, SDS-PAGE); 74000 Da (1 * 74000 + 1 * 32000, SDS-PAGE)
pH optimum: 7.5
Temperature optimum: 30 °C

Dutt, P.; Springgs, C.N.; Davies, P.L.; Jia, Z.; Elce, J.S. Origins of the difference in Ca2+ requirement for activation of mu- and m-calpain (2002), Biochem. J., 367, 263-269.
Organisms: Rattus norvegicus
Metals and ions: Ca2+ (Kd-value: 0.025 mM. 25% of the difference in Kd values between mu- and m-calpain can be ascribed to the N-terminal peptide of the large subunit, whereas the C-terminal EF-hand-containing domain IV accounts for 65% of the difference)

Sorimachi, H.; Amano, S.; Ishiura, S.; Suzuki, K. Primary sequences of rat mu-calpain large and small subunits are, respectively, moderately and highly similar to those of human (1996), Biochim. Biophys. Acta, 1309, 37-41.
Organisms: Rattus norvegicus
Protein: Capn1 (P97571)
Cloning: small subunit and large subunit

Emori, Y.; Kawasaki, H.; Sugihara, H.; Imajoh, S.; Kawashima, S.; Suzuki K. Isolation and sequence analyses of cDNA clones for the large subunits of two isozymes of rabbit calcium-dependent protease (1986), J. Biol. Chem., 261, 9465-9471.
Organisms: Oryctolagus cuniculus
Protein: CAPN1 (P06815)
Cloning: large subunit

Minami, Y.; Emori, Y.; Kawasaki, H.; Suzuki, K. E-F hand structure-domain of calcium-activated neutral protease (CANP) can bind Ca2+ ions (1987), J. Biochem., 101, 889-895.
Organisms: Oryctolagus cuniculus
Protein: CAPN1 (P06815)
Cloning: the cDNA fragments corresponding to the domains with four consecutive E-F hand structures in the large and small subunits are inserted into an expression vector, pUC8 or pUC17. The resulting plasmids are used to transform Escherichia coli and isopropyl-1-thio-beta-D-galactoside-inducible expression is performed
Purification: E-F hand structure domains

Sun, W.; Ji, S.Q.; Ebert, P.J.; Bidwell, C.A.; Hancock, D.L. Cloning the partial cDNAs of mu-calpain and m-calpain from porcine skeletal muscle (1993), Biochimie, 75, 931-936.
Organisms: Sus scrofa
Protein: CAPN1 (P35750)
Natural substrates and products: enzyme is involved in myofibrillar protein degradation
Source tissue: skeletal muscle
Cloning: a 289 bp fragment for mu-calpain is cloned into the EcoRV site of pBluescript II KS+ vector

Aoki, K.; Imajoh, S.; Ohno, S.; Emori, Y.; Koike, M.; Kosaki, G.; Suzuki K. Complete amino acid sequence of the large subunit of the low-Ca2+-requiring form of human Ca2+-activated neutral protease (muCANP) deduced from its cDNA sequence (1986), FEBS Lett., 205, 313-317.
Organisms: Homo sapiens
Protein: CAPN1 (P07384)
Cloning: complete amino acid sequence of the large subunit is deduced from its cDNA sequence

Nakajima, T.; Fukiage, C.; Azuma, M.; Ma, H.; Shearer, T.R. Different expression patterns for ubiquitous calpains and Capn3 splice variants in monkey ocular tissues (2001), Biochim. Biophys. Acta, 1519, 55-64.
Organisms: Macaca fascicularis
Protein: CAPN1 (Q9GLG2)
Source tissue: retina

Michetti, M.; Salamino, F.; Minafra, R.; Melloni, E.; Pontremoli, S. Calcium-binding properties of human erythrocyte calpain (1997), Biochem. J., 325, 721-726.
Organisms: Homo sapiens
Metals and ions: Ca2+ (the primary event in Ca2+-activation corresponds to the binding of Ca2+ to eight interacting sites, of which are four in each of the two calpain subunits. Progressive binding of the metal iuon is linearly correlated with the dissociation of the proteinase, which reaches completion when all eight binding sites are occupied. The affinity for Ca2+ in the native heterodimeric calpain is increased 2fold in the isolated 80000 Da catalytic subunit, but it reaches a Kd-value consistent with the physiological concentration of Ca2+ only in the active autoproteolytically derived 75000 Da form. Binding of the Ca2+ in physiological conditions, and thus the formation of the 75000 Da subunit, can occur only in the presence of positive modulators, the natural activator protein or highly digestible substrates. As a result, both dissociation into the constituent subunits and the autoproteolytic conversion of the native 80000 Da subunit into the active 75000 Da subunit form can occur within the physiological fluctuations in Ca2+ concentrations)
Source tissue: erythrocyte
Subunits: Ca2+ causes autoproteolytic conversion of the native 80000 Da subunit into the active 75000 Da subunit

Vilei, E.M.; Calderara, S.; Anagli, J Berardi, S.; Hitomi, K.; Maki, M: Carafoli, E.: Functional properties of recombinant calpain I and of mutants lacking domains III and IV of the catalytic subunits (1997), J. Biol. Chem., 727, 25802-25808.
Organisms: Homo sapiens
Metals and ions: Ca2+ requires 0.053 mM Ca2+ for half-maximal activity. Activation by Ca2+ promotes the separation of the two subunits of the expressed recombinant protein
Source tissue: erythrocyte
Variants: the mutant enzyme L-muyCANPDELTA3 requires 0.4-0.53 mM of Ca2+ compared to 0.06 mM for the native enzyme, bacterially expressed mutant enzyme L-muyCANPDELTA3. A chimeric form composed of domains I-III of muCANP and domain IV of calpain II is also expressed in Sf9 cells. This mutant requires less Ca2+, 0.05 mM, than the native erythrocyte enzyme and has the highest specific activity of all calpains tested. All recombinant proteins are active as monomers in polyethylene glycol-containing buffers. The in vitro association with the regulatory subunit enhances only slightly the maximal velocity and the Ca2+ dependence of the expressed proteins
Cloning: large catalytic subunit and two of its mutants are expressed in Escherichia coli using the baculovirus Sf9 system, the L-muCANPDELTA3 mutant lacks domain III, mutant L-muCANPDELTA4 lacks the calmodulin-like domain IV. In Sf9 cells co-expression of the inhibitor calpastatin is necessary to prevent autolysis of the L-muCANP subunit, whereas coexpression of the regulatory subunit enhances it. Only very low levels of mRNA of the truncated form L-muCANPDELTA4 are found in bacmid-transfectred Sf9 cells, and it proves impossible to isolate this mutant using the baculovirus expression system
Renaturation: presence of inhibitors during renaturation is necessary to prevent autolysis

Murachi, T.; Tanaka, K.; Hatanaka, M.; Murakami, T. Intracellular cellular Ca2+-dependent protease (calpain) and its high-molecular-weight endogenous inhibitor (calpastatin) (1981), Adv. Enzyme Regul., 19, 407-424.
Organisms: Rattus norvegicus
Substrates and products: casein + H2O -> ?
Metals and ions: Ca2+ (half-maximal activation at 0.04 mM)
Inhibitors (-): calpastatin
Source tissue: liver
Molecular weight: 80000 Da (gel filtration)
pH optimum: 7.5
Thermal stability: 58 °C (10 min, stable)
Stability: 30% inactivation by trypsin after 15 min at 30°C, pH 7.5; 5% autolysis after 10 min, at 0°C, pH 7.5, 10 mM Ca2+
Purification: partial

Hitomi, K.; Uchiyama, Y.; Ohkubo, I.; Kunimatsu, M.; Sasaki, M.; Maki, M. Purification and characterization of the active-site-mutated recombinant human mikro-calpain expressed in baculovirus-infected insect cells (1998), Biochem. Biophys. Res. Commun., 246, 681-685.
Organisms: Homo sapiens
Variants: C115S (mutant without proteolytic activity of autolysis and caseinolysis)
Cloning: expression of mutant enzyme C115S in insect cell using a baculovirus system

Kishimoto, A.; Kajikawa, N.; Tabuchi, H.; Shiota, M.; Nishizuka, Y. Calcium-dependent neutral proteases, widespread occurence of a species of protease active at lower concentrations of calcium (1981), J. Biochem., 90, 889-892.
Organisms: Rattus norvegicus
Substrates and products: casein + H2O -> ?
Metals and ions: Ca2+ (half-maximal activity at 0.02 mM, maximal activity at 0.1 mM); Mn2+ (0.1 mM, less than 10% as active as Ca2+); Sr2+ (0.1 mM, less than 10% as active as Ca2+)
Inhibitors (-): E-64 (0.05 mg/ml, complete inhibition); leupeptin (0.05 mg/ml, complete inhibition)
Source tissue: brain; cardiac muscle; kidney; skeletal muscle
Molecular weight: 88000 Da (gel filtration)
pH optimum: 7.5-8

Penny, I.F.; Taylor, M.A.J.; Harris, A.G.; Etherington, D.J. Purification and immunological characterization of two calcium-activated neutral proteinases from rabbit skeletal muscle (1985), Biochim. Biophys. Acta, 829, 244-252.
Organisms: Oryctolagus cuniculus
Metals and ions: Ca2+ (half-maximal activation at 0.03 mM, maximal activation at 0.1 mM)
Source tissue: skeletal muscle
Subunits: dimer (1 * 80000 + 1 * 28000, SDS-PAGE)
Molecular weight: 28000 Da (1 * 80000 + 1 * 28000, SDS-PAGE); 80000 Da (1 * 80000 + 1 * 28000, SDS-PAGE)

Fukui, I.; Toyohara, H.; Ito, K.; Hamakubo, T.; Murachi, T. Molecular and catalytic characterization of intact heterodimeric and derived monomeric calpains isolated under different conditions from pig polymorphonuclear leukocytes (1988), Biochemistry, 27, 3260-3267.
Organisms: Sus scrofa
Substrates and products: casein + H2O -> ?
Metals and ions: Ca2+ (dimeric calpain I requires 0.002 mM for half-maximal activation and 0.01 mM for maximal activation. The 70000 Da monomeric calpain I requires only 0.001 mM Ca2+ for half-maximal activity)
Source tissue: polymorphonuclear leukocyte
Subunits: dimer (1 * 83000 + 1 * 29000, an isolated 70000 Da calpain I, or monomeric artifact is also detected, SDS-PAGE)
Molecular weight: 29000 Da (1 * 83000 + 1 * 29000, an isolated 70000 Da calpain I, or monomeric artifact is also detected, SDS-PAGE); 83000 Da (1 * 83000 + 1 * 29000, an isolated 70000 Da calpain I, or monomeric artifact is also detected, SDS-PAGE)
pH optimum: 7.3 (monomeric calpain I); 7.5 (dimeric calpain I)
pH range: 6.5-8 (pH 6.5: about 35% of maximal activity, pH 8.0: about 50% of maximal activity)
pH stability: the 70000 Da monomeric calpain I is less pH stable than the parent heterodimeric calpain I
Thermal stability: the 70000 Da monomeric calpain I is much less heat stable than the parent heterodimeric calpain I

Yoshimura, N.; Tsukahara, I.; Murachi, T. Calpain and calpastatin in porcine retina (1984), Biochem. J., 223, 47-51.
Organisms: Sus scrofa
Substrates and products: casein + H2O -> ?; microtubule-associated protein 1 -> ?
Metals and ions: Ca2+ (half-maximal activation at 0.008 mM, maximal activation at 0.02 mM)
Inhibitors (-): calpastatin; leupeptin
Source tissue: retina
Subunits: dimer (1 * 83000 + 1 * 29000, SDS-PAGE)
Molecular weight: 29000 Da (1 * 83000 + 1 * 29000, SDS-PAGE); 83000 Da (1 * 83000 + 1 * 29000, SDS-PAGE)
Purification: partial

Kitahara, A.; Sasaki, T.; Kikuchi, T.; Yumoto, N.; Yoshimura, N.; Hatanaka, M.; Murachi, T. Large-scale purification of porcine calpain I and calpain II and comparison of proteolytic fragments of their subunits (1984), J. Biochem., 95, 1759-1766.
Organisms: Rattus norvegicus, Sus scrofa
Metals and ions: Ca2+ [Rattus norvegicus]; Ca2+ (half-maximal activation at 0.0028 mM, maximal activation at 0.01 mM) [Sus scrofa]
Inhibitors (-): calpastatin [Rattus norvegicus, Sus scrofa]
Localisation: cytosol [Rattus norvegicus, Sus scrofa]
Source tissue: erythrocyte [Rattus norvegicus, Sus scrofa]; heart muscle [Rattus norvegicus]; kidney [Rattus norvegicus, Sus scrofa]; PK-15 cell (originated from kidney) [Rattus norvegicus]; skeletal muscle [Rattus norvegicus]; spleen [Rattus norvegicus]; submandibular gland [Rattus norvegicus]; thymus [Rattus norvegicus]
Subunits: dimer [Rattus norvegicus]; dimer (1 * 83000 + 1 * 29000, SDS-PAGE) [Sus scrofa]
Molecular weight: 29000 Da (1 * 83000 + 1 * 29000, SDS-PAGE) [Sus scrofa]; 83000 Da (1 * 83000 + 1 * 29000, SDS-PAGE) [Sus scrofa]
Purification: large scale [Sus scrofa]

Murachi, T. Intracellular regulatory system involving calpain and calpastatin (1989), Biochem. Int., 18, 263-294.
Organisms: Rattus norvegicus, Sus scrofa
Inhibitors (-): calpastatin [Rattus norvegicus, Sus scrofa]
Localisation: cytosol [Rattus norvegicus]; cytosol (diffusely located in cytosol) [Sus scrofa]
Source tissue: kidney [Rattus norvegicus, Sus scrofa]; spleen [Rattus norvegicus]; submandibular gland [Rattus norvegicus]

Shastri, R.; Jagadeesh, G.; Anandaraj, M.P.J.S. Human placental calcium activated neutral proteinase: Separation and functional characterization of subunits (1990), J. Biosci., 15, 427-434.
Organisms: Homo sapiens
Source tissue: placenta
Subunits: dimer (1 * 74000 + 1 * 32000, both subunits are catalytically active, SDS-PAGE)
Molecular weight: 32000 Da (1 * 74000 + 1 * 32000, both subunits are catalytically active, SDS-PAGE); 74000 Da (1 * 74000 + 1 * 32000, both subunits are catalytically active, SDS-PAGE)

Murakami, T.; Ueda, M.; Hamakubo, T.; Murachi, T. Identification of both calpains I and II in nucleated chicken erythrocytes (1988), J. Biochem., 103, 168-171.
Organisms: Gallus gallus
Metals and ions: Ca2+ (half-maximal activation at 0.01 mM)
Source tissue: erythrocyte (nucleated)
Subunits: dimer (1 * 76000 + 1 * 28000, SDS-PAGE)
Molecular weight: 28000 Da (1 * 76000 + 1 * 28000, SDS-PAGE); 76000 Da (1 * 76000 + 1 * 28000, SDS-PAGE)

Yoshimura, N.; Kikuchi, T.; Sasaki, T.; Kithara, A.; Hatanaka, M.; Murachi, T. Two distinct Ca2+ proteases (calpain I and calpain II) purified concurrently by the same method from rat kidney (1983), J. Biol. Chem., 258, 8883-8889.
Organisms: Homo sapiens, Rattus norvegicus
Substrates and products: casein + H2O -> ? [Rattus norvegicus]
Metals and ions: Ba2+ (activates) [Rattus norvegicus]; Ca2+ [Homo sapiens]; Ca2+ (half-maximal activation at 0.002 mM, full activity at 0.01 mM) [Rattus norvegicus]; Mn2+ (activates) [Rattus norvegicus]; Sr2+ (activates) [Rattus norvegicus]
Subunits: dimer [Homo sapiens]; dimer (1 * 80000 + 1 * 25000, SDS-PAGE) [Rattus norvegicus]
Molecular weight: 25000 Da (1 * 80000 + 1 * 25000, SDS-PAGE) [Rattus norvegicus]; 80000 Da (1 * 80000 + 1 * 25000, SDS-PAGE) [Rattus norvegicus]; 110000 Da (gel filtration) [Rattus norvegicus]
Thermal stability: 58 °C (10 min, more than 30% of the original activity is left) [Rattus norvegicus]

Inomata, M.; Nomoto, M.; Hayashi, M.; Nakamura, M.; Imahori, K.; Kawashima, S. Comparison of low and high calcium requiring forms of the calcium-activated neutral protease (CANP) from rabbit skeletal muscle (1984), J. Biochem., 95, 1661-1670.
Organisms: Oryctolagus cuniculus
Substrates and products: succinyl-bovine serum albumin + H2O -> ?; succinyl-bovine-serum-albumin + H2O -> ?; succinyl-casein + H2O -> ?; succinyl-insulin B + H2O -> ?; succinyl-protamine + H2O -> ?
Metals and ions: Ba2+ (activates, Ka: 1.5 mM); Ca2+ (Ka-value : 0.05 mM); Mn2+ (slight activation); Sr2+ (activates, Ka: 0.45 mM)
Inhibitors (-): antipain (0.01 mM, 80-90% inhibition); E-64c (0.01 mM, 80-90% inhibition); leupeptin (0.01 mM, 80-90% inhibition); pepstatin A (1 mM, 60-80% inhibition); TLCK (0.1 mM, 60-80% inhibition)
KM: 0.0081 mM for succinyl-casein (pH 7.5, 25°C); 2 mM for succinyl-bovine serum albumin (pH 7.5, 25°C); 63 mM for succinyl-protamine (pH 7.5, 25°C); 283.5 mM for succinyl-insulin B (pH 7.5, 25°C)
Source tissue: skeletal muscle
pH optimum: 7.3
Thermal stability: 60 °C (10 min, 15% loss of activity)

Molinari, M.; maki, M.; Carafoli, E. Purification of mu-calpain by a novel affinity chromatography approach. New insight into the mechanism of the interaction of the protease with targets (1995), J. Biol. Chem., 270, 14576-14581.
Organisms: Homo sapiens
Metals and ions: Ca2+ (maximal activation at about 0.002 mM)
Source tissue: erythrocyte
Cloning: expression in Escherichia coli
Purification: affinity chromatography, calmodulin-like domain of the catalytic subunit expressed in E. coli

Guttmann, R.P.; Baker, D.L.; Seifert, K.M.; Cohen, A.S.; Coulter, D.A.; Lynch, D.R. Specific proteolysis of the NR2 subunit at multiple sites by calpain (2001), J. Neurochem., 78, 1083-1093.
Organisms: Sus scrofa
Substrates and products: NR2 subunit of NMDA subtype of glutamate receptor + H2O -> ? (all three subtypes of NR2 subunits can be proteolyzed, cleavage of NR2A, NR2B and NR2C subunits is limited to their C-terminal region. Two cleavage sites at amino acids 1279 and 1330. Cleavage of NR2A-containing receptors does not alter basic NMDA receptor properties including calcium uptake, MK801 binding or electrophysiological measurement)

Diaz, B.G.; Gross, S.; Assfalg-Machleidt, I.; Pfeiler, D.; Gollmitzer, N.; Gabrijelcic-Geiger, D.; Stubbs, M.T.; Fritz, H.; Auerswald, E.A.; Machleidt, W. Cystatins as calpain inhibitors: engineered chicken cystatin- and stefin B-kininogen domain 2 hybrids support a cystatin-like mode of interaction with the catalytic subunit of m-calpain (2001), Biol. Chem., 382, 97-107.
Organisms: Homo sapiens
Inhibitors (-): cystatin (engineered cystatins. Recombinant hybrids of human stefin B with KS2 and DELTAL110 deletion mutants of chicken cystatin-KD2 hybrids. Substitution of the N-terminal contact region of stefin B by ther corresponding KD2 sequence results in a calpain inhibitor with a Ki-value of 188 nM. Deletion of L110 improves inhibition 4 to 8fold. All engineered cystatins are temporary inhibitors)
Source tissue: erythrocyte
Cloning: cloning of the 21000 Da small subunit and expression in Escherichia coli BL384
Purification: purification of a 21000 Da calpain small subunit fragment

Shields, D.C.; Schaecher, K.E.; Saido, T.C.; Banik, N.L. A putative mechanism of demyelination in multiple sclerosis by a proteolytic enzyme, calpain (1999), Proc. Natl. Acad. Sci. USA, 96, 11486-11491.
Organisms: Homo sapiens
Natural substrates and products: translational expression of mu-calpain is up-regulated by 462.5% in MW white matter compared with controls. mu-Calpain activity and translational expression are not increased significantly in white matter from patients with Parkinsons or Alzheimer diseases compared with that of normal controls. Because calpain degrades all major myelin proteins, the increased activity and expression of this proteinase may play a critical role in myelinolysis in MS
Substrates and products: alpha-subunit of fodrin + H2O -> 150000 Da fragment + ?
Source tissue: brain (white matter from patients with MS and Parkinsons and Alzheimers diseases and white matter from normal control); cerebral white matter

Wolf, B.B.; Goldstein, J.C.; Stennicke, H.R.; Beere, H.; Amarante-Mendes, G.P.; Salvesen, G.S.; Green, D.R. Calpain functions in a caspase-independent manner to promote apoptosis-like events during platelet activation (1999), Blood, 94, 1683-1692.
Organisms: Homo sapiens, Sus scrofa
Natural substrates and products: recombinant procaspase-3 + H2O -> ? [Sus scrofa]; recombinant procaspase-3 + H2O -> ? (calpain is a potential regulator of caspases and calpain promotes apoptosis-like events during platelet activation) [Homo sapiens]; recombinant procaspase-9 + H2O -> ? [Sus scrofa]; recombinant procaspase-9 + H2O -> ? (calpain is a potential regulator of caspases and calpain promotes apoptosis-like events during platelet activation) [Homo sapiens]
Substrates and products: recombinant procaspase-3 + H2O -> ? [Homo sapiens]; recombinant procaspase-9 + H2O -> ? [Homo sapiens]

Betts, R.; Weinsheimer, S.; Blouse, G.E.; Anagli, J. Structural determinants of the calpain inhibitory activity of calpastatin peptide B27-WT (2003), J. Biol. Chem., 278, 7800-7809.
Organisms: Sus scrofa
Inhibitors (-): calpastatin; DPMSSTYIEELGKREVTIPPKYRELLA (2 hot spots are detected in which the residues critical for inhibitory function are clustered: Leu11-Gly12 and Thr17-Ile18-Pro19)
Source tissue: erythrocyte

Sloane, J.A.; Hinman, J.D.; Lubonia, M.; Hollander, W.; Abraham, C.R. Age-dependent myelin degeneration and proteolysis of oligodendrocyte proteins is associated with the activation of calpain-1 in the rhesus monkey (2003), J. Neurochem., 84, 157-168.
Organisms: Macaca mulatta
Natural substrates and products: age-dependent myelin degeneration and proteolysis of oligodendrocyte proteins is associated with the activation of calpain-1
Substrates and products: 2',3'-cyclic nucleotide 3'-phosphodiesterase + H2O -> ?
Source tissue: brain (white matter of young, middle aged and old monkeys, age-dependent myelin degeneration and proteolysis of oligodendrocyte proteins is associated with the activation of calpain-1); cerebral white matter (white matter of young, middle aged and old monkeys, age-dependent myelin degeneration and proteolysis of oligodendrocyte proteins is associated with the activation of calpain-1)

Wang, M.; Sakon, M.; Umeshita, K.; Okuyama, M.; Shiozaki, K.; Nagano, H.; Dohno, K.; Nakamori, S.; Monden, M. Prednisolone suppresses ischemia-reperfusion injury of the rat liver by reducing cytokine production and calpain m activation (2001), J. Hepatol., 34, 278-283.
Organisms: Rattus norvegicus
Natural substrates and products: prednisolone suppresses ischemia-reperfusion injury of the rat liver. Its cytoprotective effect is partial, but is closely associated with inhibition of activation of mu-calpain and suppression of IL-beta and TNF-alpha transcription as well as with improved survival rate
Source tissue: liver (prednisolone suppresses ischemia-reperfusion injury of the rat liver. Its cytoprotective effect is partial, but is closely associated with inhibition of activation of mu-calpain and suppression of IL-beta and TNF-alphatranscription as well as with improved survival rate)

Tompa, P.; Toth-Boconadi, R.; Friedrich, P. Frequency decoding of fast calcium oscillations by calpain (2001), Cell Calcium, 29, 161-170.
Organisms: Homo sapiens
Natural substrates and products: microtubule-associated protein 2 + H2O -> ? (calpain translates high-frequency Ca2+ transients into decomposition of its sensitive substrate microtubule-associated protein 2)
Substrates and products: microtubule-associated protein 2 -> ?
Metals and ions: Ca2+ (sensitive to the frequency of fast Ca2+ oscillations in vitro)
Source tissue: erythrocyte

Zhang, J.; Miyamoto, K.I.; Hashioka, S.; Hao, H.P.; Murao, K.; Saido, T.C.; Nakanishi, H. Activation of m-calpain in developing cortical neurons following methylmercury treatment (2003), Brain Res. Dev. Brain Res., 142, 105-110.
Organisms: Rattus norvegicus
Natural substrates and products: alpha-spectrin + H2O -> ? (mu-calpain is neuroprotective in the early stage of excitotoxic injury. Activation and proteolysis of alpha-spectrin by mu-calpain preceds neuronal damage in the developing cerebral cortex induced by chronic treatament of methylmercury)
Substrates and products: alpha-spectrin -> ?
Source tissue: cerebral cortex

Doumit, M.E.; Koohmaraie, M. Immunoblot analysis of calpastatin degradation: evidence for cleavage by calpain in postmortem muscle (1999), J. Anim. Sci., 77, 1467-1473.
Organisms: Bos taurus
Protein: lamb
Natural substrates and products: because the calcium concentration in postmortem muscle is high enough to activate mu-calpain, but not m-calpain, it seems reasonable to conclude that mu-calpain is responsible for postmortem degradation of calpastatin. Degradation of calpastatin by mu-calpain reduces calpain-inhibitory activity and is probably an important event in regulation of postmortem proteolysis, and, thus, meat tenderness
Source tissue: longissimus (postmortem muscle); muscle (musculus longissimus, postmortem muscle)

Zhang, H.; Yamamoto, Y.; Shumiya, S.; Kunimatsu, M.; Nishi, K.; Ohkubo, I.; Kani, K. Peptidases play an important role in cataractogenesis: an immunohistochemical study on lenses derived from Shumiya cataract rats (2002), Histochem. J., 33, 511-521.
Organisms: Rattus norvegicus
Natural substrates and products: mu-calpain, m-calpain, 20S proteasome, dipeptidyl peptidase II and III and soluble alanyl aminopeptidase are thought to induce lens opacification kinetically during cataract formation in Shumiya cataract rats through the intracellular turnover of lens proteins
Source tissue: lens (from Shumiya cataract animals)

Kulkarni, S.; Goll, D.E.; Fox, J.E.B. Calpain cleaves RhoA generating a dominant-negative form that inhibits integrin-induced actin filament assembly and cell spreading (2002), J. Biol. Chem., 277, 24435-24441.
Organisms: Bos taurus
Natural substrates and products: RhoA + H2O -> ? (calpain cleaves RhoA and generates a form that inhibits integrin-induced stress fiber assembly and cell spreading)
Substrates and products: RhoA + H2O -> ?
Source tissue: endothelial cell (from aorta); skeletal muscle

Ray, S.K.; Wilford, G.G.; Crosby, C.V.; Hogan, E.L.; Banik, N.L. Diverse stimuli induce calpain overexpression and apoptosis in C6 glioma cells (1999), Brain Res., 829, 18-27.
Organisms: Rattus norvegicus
Natural substrates and products: myelin-associated glycoprotein + H2O -> ? (calpain overexpression due to *OH stress, IFN-gamma stimulation, or Ca2+ influx is involved in C6 cell death)
Substrates and products: myelin-associated glycoprotein + H2O -> ?
Source tissue: C6 glioma cell

Rojas, F.J.; Brush, M.; Moretti-Rojas, I. Calpain-calpastatin: a novel, complete calcium-dependent protease system in human spermatozoa (1999), Mol. Hum. Reprod., 5, 520-526.
Organisms: Homo sapiens
Source tissue: spermatozoon

Ilian, M.A.; Morton, J.D.; Kent, M.P.; Le Couteur, C.E.; Hickford, J.; Cowley, R.; Bickerstaffe, R. Intermuscular variation in tenderness: association with the ubiquitous and muscle-specific calpains (2001), J. Anim. Sci., 79, 122-132.
Organisms: Bos taurus, Ovis aries
Natural substrates and products: primary role of calpain 1 and calpain 3 in meat tenderization [Bos taurus]
Substrates and products: casein + H2O -> ? [Bos taurus, Ovis aries]
Source tissue: longissimus lumborum (loss of activity during postmortem aging) [Bos taurus]; longissimus thoracis (loss of activity during postmortem aging) [Bos taurus]; muscle (musculus longissimus thoracis et lumborum, loss of activity during postmortem aging) [Bos taurus, Ovis aries]; psoas (psoas major, loss of activity during postmortem aging) [Bos taurus, Ovis aries]; semitendinosus muscle (loss of activity during postmortem aging) [Ovis aries]

Sazontova, T.G.; Matskevich, A.A.; Arkhipenko, Y.V. Calpains: physiological and pathophysiological significance (1999), Pathophysiology, 6, 91-102.
Organisms: Rattus norvegicus
Inhibitors (-): Al3+ (inactivates enzyme from smooth muscle at millimolar concentrations of Ca2+, calpain 1 and 2); calpastatin 1 (calpain 1 is under constant inhibiting effect of active calpastatin 1); Pb2+
Localisation: cytoplasm
Source tissue: heart; red muscle; smooth muscle

Wan, W.; DePetrillo, P.B. Ritonavir inhibition of calcium-activated neutral proteases (2002), Biochem. Pharmacol., 63, 1481-1484.
Organisms: Rattus norvegicus
Natural substrates and products: the enzyme mediates tissue injury following post-ischemic and post-traumatic stress
Inhibitors (-): ritonavir (also inhibits calcium-stimulated calpain activity in PC12 cells in situ. Ritonavir or analogues of the drug should by investigated as cytoprotective agents in conditions where cell death or injury is mediated via calpain activation)
Ki: 0.0059 mM for ritonavir
Source tissue: PC-12 cell

Murphy, R.M.; Snow, R.J.; Lamb, G.D. m-Calpain and calpain-3 are not autolyzed with exhaustive exercise in humans (2006), Am. J. Physiol., 290, C116-C122.
Organisms: Homo sapiens
Source tissue: skeletal muscle (autolysis of both mu-calpain and calpain-3 is tightly regulated by Ca2+ concentration in skeletal muscle across a range close to but evidently above that reached during normal activity)
Post-translational modification: proteolytic modification (autolysis of both mu-calpain and calpain-3 is tightly regulated by Ca2+ concentration in skeletal muscle across a range close to but evidently above that reached during normal activity)
Names used: micro-calpain

Veerann, V.; Kaji, T.; Boland, B.; Odrljin, T.; Mohan, P.; Basavarajappa, B.S.; Peterhoff, C.; Cataldo, A.; Rudnicki, A.; Amin, N.; Li, B.S.; Pant, H.C.; Hungund, B.L.; Arancio, O.; Nixon, R.A. Calpain mediates calcium-induced activation of the Erk1,2 MAPK pathway and cytoskeletal phosphorylation in neurons: Relevance to Alzheimers disease (2004), Am. J. Pathol., 165, 795-805.
Organisms: Homo sapiens
Natural substrates and products: calpain mediates calcium-induced activation of the Erk1,2 MAPK pathway and cytoskeletal phosphorylation in neurons
Source tissue: brain
Names used: mu-calpain

Li, H.; Thompson, V.F.; Goll, D.E. Effects of autolysis on properties of mu- and m-calpain (2004), Biochim. Biophys. Acta, 1691, 91-103.
Organisms: Bos taurus
Source tissue: skeletal muscle
Stability: m-calpain loses 50-55% of its proteolytic activity within 5 min during incubation at pH 7.5 in 300 mM or high salt and at a slower rat in 100 mM salt. This loss of activity is not reversed by dialysis for 18 h against a low-ionic-strength buffer at pH 7.5. Proteolytic activity of the unautolyzed calpains is not affected by incubation for 45 min at ionic strength up to 1000 mM. Ionic strengths of 100 mM or above cause dissociation of the two subunits of autolyzed calpains. The dissociated large subunits aggregate to form dimers and trimers, which are proteolytically inactive
Names used: mu-calpain

Fernandez-Montalvan, A.; Assfalg-Machleidt, I.; Pfeiler, D.; Fritz, H.; Jochum, M.; Machleidt, W. mu-Calpain binds to lipid bilayers via the exposed hydrophobic surface of its Ca2+-activated conformation (2006), Biol. Chem., 387, 617-627.
Organisms: Homo sapiens
Activators (+): Ca2+ (required for activation of mu-calpain. Membrane-binding of mu-calpain is Ca2+-dependent. Membrane binding of mu-calpain is due to the exposed hydrophobic surface of the active site conformation and does not reduce the Ca2+ requirement for activation)
Localisation: membrane (membrane-binding of mu-calpain is Ca2+-dependent. Membrane binding of mu-calpain is due to the exposed hydrophobic surface of the active site conformation and does not reduce the Ca2+ requirement for activation)
Variants: C115A (non-autolysing active-site mutant)
Names used: mu-calpain

Bihovsky, R.; Tao, M.; Mallamo, J.P.; Wells, G.J. 1,2-Benzothiazine 1,1-dioxide alpha-ketoamide analogues as potent calpain I inhibitors (2004), Bioorg. Med. Chem. Lett., 14, 1035-1038.
Organisms: Homo sapiens
Inhibitors (-): 3,4-dichlorophenyl (2-[(3-([(2-ethyl-1,1-dioxido-3,4,7,8-tetrahydro-2H-[1,4]dioxino[2,3-g][1,2]benzothiazin-3-yl)carbonyl]amino)-2-oxo-4-phenylbutanoyl)amino]ethyl)amidosulfite (IC50: 56 nM); 3,4-dichlorophenyl (3-[(3-([(2-ethyl-1,1-dioxido-3,4,7,8-tetrahydro-2H-[1,4]dioxino[2,3-g][1,2]benzothiazin-3-yl)carbonyl]amino)-2-oxo-4-phenylbutanoyl)amino]propyl)amidosulfite (IC50: 56 nM); 4-fluorophenyl (2-[(3-([(2-ethyl-1,1-dioxido-3,4,7,8-tetrahydro-2H-[1,4]dioxino[2,3-g][1,2]benzothiazin-3-yl)carbonyl]amino)-2-oxo-4-phenylbutanoyl)amino]ethyl)amidosulfite (IC50: 29 nM); 4-fluorophenyl (3-[(3-([(2-ethyl-1,1-dioxido-3,4,7,8-tetrahydro-2H-[1,4]dioxino[2,3-g][1,2]benzothiazin-3-yl)carbonyl]amino)-2-oxo-4-phenylbutanoyl)amino]propyl)amidosulfite (IC50: 50 nM); 4-nitrophenyl (2-[(3-([(2-ethyl-1,1-dioxido-3,4,7,8-tetrahydro-2H-[1,4]dioxino[2,3-g][1,2]benzothiazin-3-yl)carbonyl]amino)-2-oxo-4-phenylbutanoyl)amino]ethyl)amidosulfite (IC50: 47 nM); 4-nitrophenyl (3-[(3-([(2-ethyl-1,1-dioxido-3,4,7,8-tetrahydro-2H-[1,4]dioxino[2,3-g][1,2]benzothiazin-3-yl)carbonyl]amino)-2-oxo-4-phenylbutanoyl)amino]propyl)amidosulfite (IC50: 50 nM); methyl (2-[(3-([(2-ethyl-1,1-dioxido-3,4,7,8-tetrahydro-2H-[1,4]dioxino[2,3-g][1,2]benzothiazin-3-yl)carbonyl]amino)-2-oxo-4-phenylbutanoyl)amino]ethyl)amidosulfite (IC50: 89 nM); methyl (3S)-4-cyclohexyl-3-([(2-ethyl-1,1-dioxido-3,4,7,8-tetrahydro-2H-[1,4]dioxino[2,3-g][1,2]benzothiazin-3-yl)carbonyl]amino)-2-oxobutanoate (IC50: 1000 nM); N'-((1S,2R)-1-benzyl-3-[(3,5-dimethoxybenzyl)amino]-2-hydroxypropyl)-N,N-dipropylbenzene-1,3-dicarboxamide (IC50: 20 nM); N-((1S)-1-benzyl-2,3-dioxo-3-[(2-phenylethyl)amino]propyl)-2-ethyl-3,4,7,8-tetrahydro-2H-[1,4]dioxino[2,3-g][1,2]benzothiazine-3-carboxamide 1,1-dioxide (IC50: 63 nM); N-((1S)-1-benzyl-3-[(1-methylethyl)amino]-2,3-dioxopropyl)-2-ethyl-3,4,7,8-tetrahydro-2H-[1,4]dioxino[2,3-g][1,2]benzothiazine-3-carboxamide 1,1-dioxide (IC50: 205 nM); N-((1S)-1-benzyl-3-[(2-methoxyethyl)amino]-2,3-dioxopropyl)-2-ethyl-3,4,7,8-tetrahydro-2H-[1,4]dioxino[2,3-g][1,2]benzothiazine-3-carboxamide 1,1-dioxide (IC50: 200 nM); N-((1S)-1-benzyl-3-[(cyclopropylmethyl)amino]-2,3-dioxopropyl)-2-ethyl-3,4,7,8-tetrahydro-2H-[1,4]dioxino[2,3-g][1,2]benzothiazine-3-carboxamide 1,1-dioxide (IC50: 286 nM); N-((1S)-1-[(butylamino)(oxo)acetyl]-3-methylbutyl)-2-ethyl-3,4,7,8-tetrahydro-2H-[1,4]dioxino[2,3-g][1,2]benzothiazine-3-carboxamide 1,1-dioxide; N-[(1S)-1-benzyl-2,3-dioxo-3-(pentylamino)propyl]-2-ethyl-3,4,7,8-tetrahydro-2H-[1,4]dioxino[2,3-g][1,2]benzothiazine-3-carboxamide 1,1-dioxide (IC50: 150 nM); N-[(1S)-1-benzyl-2,3-dioxo-3-(prop-2-en-1-ylamino)propyl]-2-ethyl-3,4,7,8-tetrahydro-2H-[1,4]dioxino[2,3-g][1,2]benzothiazine-3-carboxamide 1,1-dioxide (IC50: 200 nM); N-[(1S)-1-benzyl-3-(benzylamino)-2,3-dioxopropyl]-2-ethyl-3,4,7,8-tetrahydro-2H-[1,4]dioxino[2,3-g][1,2]benzothiazine-3-carboxamide 1,1-dioxide (IC50: 81 nM); N-[(1S)-1-benzyl-3-(butylamino)-2,3-dioxopropyl]-2-ethyl-3,4,7,8-tetrahydro-2H-[1,4]dioxino[2,3-g][1,2]benzothiazine-3-carboxamide 1,1-dioxide; N-[(1S)-1-benzyl-3-(ethylamino)-2,3-dioxopropyl]-2-ethyl-3,4,7,8-tetrahydro-2H-[1,4]dioxino[2,3-g][1,2]benzothiazine-3-carboxamide 1,1-dioxide (IC50: 340 nM); phenyl (2-[(3-([(1,1-dioxido-3,4,7,8-tetrahydro-2H-[1,4]dioxino[2,3-g][1,2]benzothiazin-3-yl)carbonyl]amino)-2-oxo-4-phenylbutanoyl)amino]ethyl)amidosulfite (IC50: 76 nM); phenyl (2-[(3-([(2-ethyl-1,1-dioxido-3,4,7,8-tetrahydro-2H-[1,4]dioxino[2,3-g][1,2]benzothiazin-3-yl)carbonyl]amino)-2-oxo-4-phenylbutanoyl)amino]ethyl)amidosulfite (IC50: 40 nM); phenyl (3-[(3-([(2-ethyl-1,1-dioxido-3,4,7,8-tetrahydro-2H-[1,4]dioxino[2,3-g][1,2]benzothiazin-3-yl)carbonyl]amino)-2-oxo-4-phenylbutanoyl)amino]propyl)amidosulfite (IC50: 35 nM)